Target: NEUROD4
Organism: Homo sapiens
Identifier: Q9HD90
Protein name: Neurogenic differentiation factor 4

Regulation collected from pathway and interaction resources:
- Signalling regulators without a cited paper, each activates NEUROD4: STK17A [Wang]
- NEUROG3 (Neurogenin-3) represses transcription of NEUROD4 [ExTRI, GEREDB, SIGNOR; PMID 17924961, 19028584]
- CHD8 (ATP-dependent chromatin remodeler CHD8) represses transcription of NEUROD4 [SIGNOR; PMID 32839322]
- NFIA (Nuclear factor 1 A-type) induces transcription of NEUROD4 [SIGNOR; PMID 31838646]
- NFIB (Nuclear factor 1 B-type) induces transcription of NEUROD4 [SIGNOR; PMID 31838646]
- NFIX (Nuclear factor 1 X-type) induces transcription of NEUROD4 [SIGNOR; PMID 31838646]

Intercellular roles and location: intracellular